Caprolactam degradation in Pseudomonas aeruginosa UCBPP-PA14
Subsystem of Pseudomonas aeruginosa PA14 (BioModels MODEL2205090001), a genome-scale metabolic model of Pseudomonas aeruginosa UCBPP-PA14. It holds 1 reaction and 2 genes.
The model assigns no subsystems; reactions are grouped by the KEGG pathway of their KEGG reaction, so a group may be only a fragment of its pathway.

1. 3-hydroxyadipyl-CoA dehydrogenase (NAD+), EC 1.1.1.35, 1.1.1.157
   (3S)-3-Hydroxyadipyl-CoA + NAD+ <-> H+ + NADH + 3-Oxoadipyl-CoA  (cytosol)
   Genes: PA14_43460 or PA14_17860